Pathway figure: A proposed model of AR156-mediated ISR against biotrophic and necrotrophic pathogens
Paper: Induced Systemic Resistance against Botrytis cinerea by Bacillus cereus AR156 through a JA/ET- and NPR1-Dependent Signaling Pathway and Activates PAMP-Triggered Immunity in Arabidopsis. Pingping Nie, et al. Front Plant Sci. 2017;8:238. PMC5329000, F6

Caption: A proposed model of AR156-mediated ISR against biotrophic and necrotrophic pathogens. When plants are pretreated with AR156, an ISR omnipotent to pathogens with both biotrophic and necrotrophic life styles is induced. When plants in a potentiated immune status is infected by a biotrophic pathogen, such as Pst DC3000, both SA and JA/ET signaling pathways are activated. Through a mechanism dependent on NPR1, downstream defense-related genes, such as PR1, PR2, PR5, and PDF1.2 are expressed, and cellular defense responses, such as H2O2 accumulation, callose deposition are activated; when plants are challenged with necrotrophic pathogens, such as B. cinerea, only the JA/ET signaling pathways is activated. The necrotrophic-effective ISR is also dependent on NPR1. Dashed lings: protective function to other unidentified elicitors.
